Organism: Homo sapiens

Regulation collected from pathway and interaction resources:
- RAB22A (Ras-related protein Rab-22A) activates [this complex] [SIGNOR; PMID 30404817]
- RAB32 (Ras-related protein Rab-32) activates [this complex] [SIGNOR; PMID 23247405]
- RAB38 (Ras-related protein Rab-38) activates [this complex] [SIGNOR; PMID 23247405]

Intercellular roles and location: intracellular

Target: HPS3+HPS5+HPS6
Identifier: complex of Q86YV9_Q969F9_Q9UPZ3